# azlB regulon

Organism: Bacillus subtilis 168
Source: SubtiWiki

transcriptional repressor (Lrp family)

Repressed targets (5):
Operon azlB-azlC-azlD-brnQ-yrdK
  - azlB (BSU_26720), transcriptional repressor (Lrp family)
  - azlC (BSU_26710), component of amino acid exporter (with AzlD)
  - azlD (BSU_26700), component of amino acid exporter (with AzlC)
  - brnQ (BSU_26690), branched-chain amino acid transporter
  - yrdK (BSU_26680), unknown

Regulator gene: transcriptional repressor of the azlBCD operon
Function: regulation of branched-chain amino acid transport and histidine export
Locus: BSU_26720
